MetaCyc pathway: CDP-abequose biosynthesis

1 reaction in ModelSEED biochemistry, ordered through shared intermediates.

1. rxn13999 | CDP-abequose:NADP+ 4-oxidoreductase | NADPH + H+ + CDP-4-dehydro-3,6-dideoxy-D-glucose <=> NADP + CDP-abequose | EC 1.1.1.-, 1.1.1.341, 4.2.1.-; dG'0 -2.2 +/- 0.4 kcal/mol (eQuilibrator)

Classes: CDP-sugar Biosynthesis; Sugar Nucleotide Biosynthesis; Sugar Biosynthesis; Carbohydrate Biosynthesis

Contained in: superpathway of CDP-glucose-derived O-antigen building blocks biosynthesis